Caption: Overview of the folate metabolic pathway in humans. The enzymatic reaction catalyzed by MTHFR is indicated by ∗. SAM, S-adenosylmethionine; SAH, S-adenosylhomocysteine.
Paper: A common mutation in the methylenetetrahydrofolate reductase gene is associated with an accumulation of formylated tetrahydrofolates in red blood cells. Pamela J. Bagley, et al. Proc Natl Acad Sci U S A. 1998 Oct 27;95(22):13217-13220. PMC23763, F1
Pathway figure: Overview of the folate metabolic pathway in humans
